Mothers against decapentaplegic homolog 2 (gene SMAD2, UniProt Q62432, HMDBP14505); also called MAD homolog 2, Mothers against DPP homolog 2, Mad-related protein 2, SMAD family member 2, mMad2, SMAD 2, Smad2

Organism: Mus musculus
Specific function: Receptor-regulated SMAD (R-SMAD) that is an intracellular signal transducer and transcriptional modulator activated by TGF-beta (transforming growth factor) and activin type 1 receptor kinases. Binds the TRE element in the promoter region of many genes that are regulated by TGF-beta and, on formation of the SMAD2/SMAD4 complex, activates transcription. May act as a tumor suppressor in colorectal carcinoma. Positively regulates PDPK1 kinase activity by stimulating its dissociation from the 14-3-3 protein YWHAQ which acts as a negative regulator (By similarity).
Domains: MH1 (PF03165), MH2 (PF03166)

Pathways
AGE-RAGE signaling pathway in diabetic complications (map04933); Apelin signaling pathway (map04371); Cell cycle (map04110); Cellular senescence (map04218); Chagas disease (map05142); Colorectal cancer (map05210); Diabetic cardiomyopathy (map05415); Endocytosis (map04144); Gastric cancer (map05226); Hepatocellular carcinoma (map05225); Hippo signaling pathway (map04390); Human T-cell leukemia virus 1 infection (map05166); Inflammatory bowel disease (map05321); Pancreatic cancer (map05212); Proteoglycans in cancer (map05205); Relaxin signaling pathway (map04926); Signaling pathways regulating pluripotency of stem cells (map04550); TGF-beta signaling pathway (map04350); Th17 cell differentiation (map04659)

Associated metabolites
TGF-beta

Gene Ontology
Biological process: cell differentiation; post-embryonic development; response to cholesterol; response to glucose stimulus; intracellular signal transduction; anterior/posterior pattern specification; lung development; negative regulation of cell proliferation; pancreas development; positive regulation of gene expression; developmental growth; in utero embryonic development; heart development; negative regulation of transcription, DNA-dependent; positive regulation of transcription, DNA-dependent; ureteric bud development; pattern specification process; regulation of binding; anatomical structure morphogenesis; positive regulation of transcription from RNA polymerase II promoter; adrenal gland development; insulin secretion; protein phosphorylation; gastrulation; endoderm formation; transforming growth factor beta receptor signaling pathway; organ growth; endoderm development; mesoderm formation; cell fate commitment; wound healing; negative regulation of gene expression; embryonic cranial skeleton morphogenesis; pericardium development; BMP signaling pathway; signal transduction involved in regulation of gene expression; positive regulation of BMP signaling pathway; positive regulation of epithelial to mesenchymal transition; SMAD protein signal transduction; regulation of transforming growth factor beta receptor signaling pathway; secondary palate development; SMAD protein complex assembly; nodal signaling pathway; common-partner SMAD protein phosphorylation; activin receptor signaling pathway; embryonic foregut morphogenesis; embryonic pattern specification; paraxial mesoderm morphogenesis; zygotic specification of dorsal/ventral axis; positive regulation of nodal signaling pathway involved in determination of lateral mesoderm left/right asymmetry
Cellular component: cytoplasm; nucleus; nucleoplasm; chromatin; transcription factor complex; protein-containing complex; activin responsive factor complex; heteromeric SMAD protein complex; SMAD protein complex
Molecular function: metal ion binding; chromatin binding; sequence-specific DNA binding transcription factor activity; RNA polymerase II core promoter proximal region sequence-specific DNA binding; transcription factor binding; double-stranded DNA binding; activating transcription factor binding; DNA-binding transcription factor activity, RNA polymerase II-specific; DNA-binding transcription activator activity, RNA polymerase II-specific; ubiquitin protein ligase binding; disordered domain specific binding; co-SMAD binding; R-SMAD binding; tau protein binding; SMAD binding; type I transforming growth factor beta receptor binding; phosphatase binding; I-SMAD binding; transforming growth factor beta receptor binding

References
PMID 15489334, PMID 16141072, PMID 15496141, PMID 21183079, PMID 12370310, PMID 21145499, PMID 15356634, PMID 8756346, PMID 9328171, PMID 14701940, PMID 10708952, PMID 15221015, PMID 15630024, PMID 12672795, PMID 11094085, PMID 17341133, PMID 22781750